Gibberellin A44 diacid (cpd03635) in ModelSEED biochemistry

formula C20H26O6, charge -2, mass 362.0; SMILES C=C1C[C@]23C[C@@]1(O)CC[C@H]2[C@]1(CO)CCC[C@@](C)(C(=O)[O-])[C@H]1[C@@H]3C(=O)[O-]; InChIKey AXEUUXHMKSPQAI-YTJHIPEWSA-L

Synonyms: GA44 (open lactone form); GA44 open lactone; Gibberellin A44 open lactone; gibberellin A44 open lactone; gibberellin44 (open lactone form)

KEGG C06095; MetaCyc CPD-10332; ChEBI 143955

Formed in:
- O2 + 2-Oxoglutarate + Gibberellin A53 => CO2 + Succinate + Gibberellin A44 diacid (rxn03453, EC 1.14.11.-, 1.14.11.12)
- Gibberellin A15 open lactone <=> Gibberellin A44 diacid (rxn04203)
Consumed in:
- O2 + 2-Oxoglutarate + Gibberellin A44 diacid => H2O + CO2 + Succinate + Gibberellin 19 (rxn02697, EC 1.14.11.12)
- O2 + 2-Oxoglutarate + H+ + Gibberellin A44 diacid => H2O + CO2 + Succinate + GA38 (rxn24167, EC 1.14.11.-)